S-methyl-5'-thioadenosine degradation I

Organism: Arabidopsis thaliana
Source: AraCyc 15.0

Identifier: PWY-6754
Pathway class: S-methyl-5'-thioadenosine Degradation
Part of: L-methionine salvage cycle II (plants); L-methionine salvage cycle I (bacteria and plants)
Linked pathways: S-methyl-5'-thioadenosine -> spermine biosynthesis -> spermidine biosynthesis I
Key reactions: 5-METHYLTHIORIBOSE-KINASE-RXN
Evidence: experimental
References: PMID 15557090

Summary:
General Background

S-methyl-5'-thioadenosine (MTA) is a side product in the biosynthesis of several important compounds. An important case is polyamine synthesis, where L-methionine is consumed through the utilization of S-adenosyl-L-methionine (SAM) in a reaction that releases MTA (see the pathway superpathway of polyamine biosynthesis II). MTA is a strong inhibitor of polyamine biosynthesis and transmethylation reactions, and its concentration needs to be tightly regulated.

Another example is found in the pathogen Pseudomonas aeruginosa, where MTA is a by product in the synthesis of the autoinducer compounds PAI-1 and PAI-2 (see autoinducer AI-1 biosynthesis).

To ensure that the pathways that produce MTA as a byproduct are not blocked, the organism must remove this compound. The most common way of achieving it is through the methionine salvage pathway, in which MTA is recycled through a series of reactions back to AMP and L-methionine. While the methionine salvage pathway is widely conserved, its initial steps, converting MTA to S-methyl-5-thio-α-D-ribose 1-phosphate, differ among microorganisms and plants (such as the bacteria Klebsiella pneumoniae [PMID 8694776] and Bacillus subtilis [PMID 12022921]), protozoans (such as Giardia intestinalis and Plasmodium falciparum [PMID 2854458]) and mammalian cells. The different routes employed by these organisms are described in the different pathways under S-methyl-5'-thioadenosine Degradation.

About This Pathway

This pathway is found mostly in bacteria and plants. In it MTA is degraded to S-methyl-5-thio-α-D-ribose 1-phosphate (MTRP) in two steps; MTA is initially cleaved to adenine and S-methyl-5-thio-D-ribose (MTR) by 5'-methylthioadenosine nucleosidase, followed by phosphorylation of MTR to MTRP by 5'-methylthioribose kinase.

Steps:
1. H2O + S-methyl-5'-thioadenosine => S-methyl-5-thio-D-ribose + adenine (EC 3.2.2.16; METHYLTHIOADENOSINE-NUCLEOSIDASE-RXN)
   enzyme: methylthioadenosine nucleosidase, encoded by AT4G38800.1, AT4G34840.1; evidence: author statement, PMID 17144895
   enzyme: methylthioadenosine nucleosidase, encoded by AT4G24340.1, AT4G28940.1; evidence: computational
2. S-methyl-5-thio-D-ribose + ATP => H+ + ADP + S-methyl-5-thio-α-D-ribose 1-phosphate (EC 2.7.1.100; 5-METHYLTHIORIBOSE-KINASE-RXN)
   enzyme: S-methyl-5-thioribose kinase, encoded by AT1G49820.1; evidence: computational, experimental, PMID 15557090

Genes (5): MTN1, AT4G34840, AT4G24340, AT4G28940, MTK
